# A3galt2, alpha 1,3-galactosyltransferase 2 (isoglobotriaosylceramide synthase) (Mus musculus)

Lipid-related gene in the LIPID MAPS Proteome Database (LMP006537). Gene ID 215493. UniProt Q3V1N9.

Synonyms: Gm433; iGb3; iGb3S
Alternate names: alpha-1,3-galactosyltransferase 2; iGb3 synthase
Map Location: 4 D2.2 4
EC Number: 2.4.1.87
Catalytic Activity: UDP-alpha-D-galactose + beta-D-galactosyl- (1->4)-beta-N-acetyl-D-glucosaminyl-R = UDP + alpha-D-galactosyl- (1->3)-beta-D-galactosyl-(1->4)-beta-N-acetylglucosaminyl-R.
Cofactor: Name=Mn(2+); Xref=ChEBI:CHEBI:29035; Evidence={ECO:0000250};
Disruption Phenotype: Mice are fertile, develop normally and exhibit no overt behavioral abnormalities. However, compared to heterozygous mice they lack expression of the glycosphingolipid isoglobotrihexosylceramide (iGb3) in the dorsal root ganglion. {ECO:0000269 PubMed:17372206}.
Function: Synthesizes the galactose-alpha(1,3)-galactose group on the glycosphingolipid isoglobotrihexosylceramide or isogloboside 3 (iGb3) by catalyzing the transfer of galactose from UDP-Galactose to its acceptor molecule Gal-beta-1,4-Glc-ceramide. Can also catalyze the addition of galactose to iGb3 itself to form polygalactose structures. Synthesis of iGb3 is the initial step in the formation of the isoglobo-series glycolipid pathway and is the precursor to isogloboside 4 (iGb4) and isoForssman glycolipids. Can glycosylate only lipids and not proteins and is solely responsible for initiating the synthesis of isoglobo-series glycosphingolipids. {ECO:0000269 PubMed:15539565, ECO:0000269 PubMed:16456004}.
Pathway: Protein modification; protein glycosylation.
Similarity: Belongs to the glycosyltransferase 6 family. {ECO:0000305}.
Subcellular Location: Golgi apparatus, Golgi stack membrane {ECO:0000305}; Single-pass type II membrane protein {ECO:0000305}. Note=Also found in numerous large vesicles throughout the cytoplasm of the soma. {ECO:0000250}.
Tissue Specificity: Thymus and lung. {ECO:0000269 PubMed:16456004}.
GO function: N-acetyllactosaminide 3-alpha-galactosyltransferase activity (IEA); alpha-1,3-galactosyltransferase activity (IGI); metal ion binding (IEA)
GO process: glycosphingolipid biosynthetic process (ISS); lipid glycosylation (ISS); protein glycosylation (IEA)
GO component: Golgi apparatus (ISS); integral component of membrane (IEA); vesicle (ISS)
Domains: Glycosyl transferase, family 6; Nucleotide-diphospho-sugar transferases